Reaction: 1-hexadecanoyl,2-(9Z)-octadecenoyl-sn-glycerol 3-phosphate + acyl carrier protein = Cis-octadec-9-enoyl-[acyl-carrier protein] ((9Z)-n-C18:1) + 1-hexadecanoyl-sn-glycero-3-phosphate
Not balanced or not checked.

The same reaction in each source database:
- BiGG: Acyl carrier protein + 1-hexadecanoyl,2-(9Z)-octadecenoyl-sn-glycerol 3-phosphate = 1-hexadecanoyl-sn-glycerol 3-phosphate + Cis-octadec-9-enoyl-[acyl-carrier protein] ((9Z)-n-C18:1)

Names: 1-hexadecanoyl-sn-glycerol 3-phosphate O-acyltransferase ((9Z)-C18:1) (ACP substrate)

Source identifiers: BiGG AGPAT1601819Zh
MetaNetX MNXR95562
